Reactions and enzymes of one metabolic pathway
1. Formaldehyde + Mycothiol <=> S-(Hydroxymethyl)mycothiol
   enzyme:  (EC SPONTANEOUS)
   note: natural substrates
   ids: MetaCyc RXN-6581
2. S-(hydroxymethyl)mycothiol + NAD+ = S-formylmycothiol + NADH + H+
   enzyme: S-(hydroxymethyl)mycothiol dehydrogenase (EC 1.1.1.306)
   note: natural substrates
   ids: KEGG R09129; MetaCyc 1.2.1.66-RXN; BRENDA BR29422
3. S-formylmycothiol + H2O = H+ + mycothiol + formate
   enzyme:  (EC 3.13.1)
   note: natural substrates
   ids: MetaCyc RXN1G-129
Gene names in square brackets are Swiss-Prot proteins with that EC number.

Pathway: formaldehyde oxidation III (mycothiol-dependent) (MetaCyc pathway; reactions matched in BKMS-react)